Pathway figure: Roquefortine/meleagrin biosynthetic gene cluster and proposed corresponding pathway
Paper: Novel Key Metabolites Reveal Further Branching of the Roquefortine/Meleagrin Biosynthetic Pathway. Marco I. Ries, et al. J Biol Chem. 2013 Dec 27;288(52):37289-37295. PMC3873581, F1

Caption: Roquefortine/meleagrin biosynthetic gene cluster and proposed corresponding pathway. A, organization of the roquefortine/meleagrin biosynthetic gene cluster. B, proposed roquefortine/meleagrin pathway. Numbers between brackets are compound identifiers used throughout this study. Enzymatic catalyzed reactions are indicated by solid arrows, whereas chemical reactions are indicated by dashed arrows. Structures shown in brackets could not be detected, whereas gray reactions and compounds were previously proposed for various Penicillium species (, , ).
